Enzyme: aryl-sulfate sulfotransferase
EC 2.8.2.22
Class: Transferases > Transferring sulfur-containing groups > Sulfotransferases
Systematic name: aryl-sulfate:phenol sulfonotransferase
Also called: arylsulfate-phenol sulfotransferase; arylsulfotransferase (ambiguous); ASST; arylsulfate sulfotransferase; arylsulfate:phenol sulfotransferase; astA (gene name); aryl-sulfate:phenol sulfotransferase

Reaction:
  an aryl sulfate + a phenol = a phenol + an aryl sulfate

Reactions in KEGG:
  Aryl sulfate + Phenol <=> Phenol + Aryl sulfate (R02996)

Substrates:
  aryl sulfate; phenol

Products:
  phenol; aryl sulfate

Comment:
  The enzyme, characterized from bacteria that colonize the human and mouse intestine, catalyses the transfer of a sulfate group from a phenol sulfate ester to other phenolic compounds. Activity is enhanced by Mg2+ and Mn2+ [1]. Unlike EC 2.8.2.9, tyrosine-ester sulfotransferase and EC 2.8.2.1, aryl sulfotransferase, the enzyme does not act on 3'-phosphoadenylyl sulfate or adenosine 3',5'-bisphosphate [1].The level of sulfation of polyphenols depends on the positions of the hydroxyl groups [3-5]. Hydroxy groups of tyrosine residues in peptides such as angiotensin can also act as acceptors [2]. The reaction proceeds according to a ping pong bi bi mechanism [6].

Orthologs:
  arylsulfate sulfotransferase (assT, K01023)

History:
  EC 2.8.2.22 created 1990

References:
  Kim DH et al. Purification, characterization and reaction mechanism of novel arylsulfotransferase obtained from an anaerobic bacterium of human intestine. Biochim Biophys Acta 872:33-41 (1986) PMID:3460636
  Kobashi K et al. A novel type of arylsulfotransferase. J Protein Chem 6:237-244 (1987)
  Koizumi M et al. Enzymatic sulfation of quercetin by arylsulfotransferase from a human intestinal  bacterium. Chem Pharm Bull (Tokyo) 38:794-6 (1990) PMID:2347024
  Koizumi M et al. Enzymatic sulfation of polyphenols related to tannins by arylsulfotransferase. Chem Pharm Bull (Tokyo) 39:2638-43 (1991) PMID:1806284
  Konishi-Imamura L et al. Enzymatic sulfation of glycosides and their corresponding aglycones by arylsulfate sulfotransferase from a human intestinal bacterium. Biol Pharm Bull 17:1018-22 (1994) PMID:7820100
  Lee NS et al. Purification and reaction mechanism of arylsulfate sulfotransferase from Haemophilus K-12, a mouse intestinal bacterium. J Biochem 118:796-801 (1995) PMID:8576095
  Kim B et al. Cloning, expression and purification of arylsulfate sulfotransferase from Eubacterium A-44. Biol Pharm Bull 30:11-4 (2007) PMID:17202651
